Pathway figure: Mechanism diagram of MH regulating S100A8-CAMKK2-AMPK axis against cerebral IR injury
Paper: S100A8-CAMKK2-AMPK axis confers the protective effects of mild hypothermia against cerebral ischemia-reperfusion injury in rats. Dandan Zhang, et al. Sci Rep. 2025;15(NA). PMC11754893, F8
Candidate Homo sapiens genes, from OCR of the figure and alias matching: S100A8, BAX, CAMKK2

Caption: Mechanism diagram of MH regulating S100A8-CAMKK2-AMPK axis against cerebral IR injury. Cerebral IR injury leads to an increase in the expression of S100A8, which inhibits the activity of the CAMKK2/AMPK pathway. This inhibition leads to mitochondrial dysfunction, including oxidative damage, decreased membrane potential, and loss of mitochondrial criste structure, along with an increase in apoptosis-related proteins such as bax and cleaved-caspase3. Consequently, this results in neuronal apoptosis. By contrast, MH down-regulates the high expression of S100A8, thereby enhancing mitochondrial function via activation of the CAMKK2/AMPK signaling pathway. As a result, this inhibits neuronal apoptosis and ameliorates neurological injury during cerebral IR in rats
